Ncoa7: innate immunity interactions
Curated in InnateDB. Organism: Mus musculus.

Ncoa7 interacts with Rel (physical association; Ncoa7 dna). chromatin immunoprecipitation assays, macrophage, bone marrow, PMID 19270711